Angiotensin Maturation 6 (Mouse)
GO-CAM causal activity model. Organism: Mus musculus.
This pathway describes the processing of angiotensinogen -> angiotensin I -> angiotensin II -> angiotensin (1-7).
wasDerivedFrom: gomodel:R-HSA-2022377
Gene products: Ace, Ace2, Agt, Mas1, Ren1

Steps, upstream to downstream:
1. receptor ligand activity, enabled by Agt [genetic interaction: PMID 12829792]
   part of: G protein-coupled receptor signaling pathway [PMID 12829792]
   directly positively regulates (+) step 2 (Mas1 angiotensin receptor activity) [genetic interaction: PMID 12829792]

2. angiotensin receptor activity, enabled by Mas1 [genetic interaction: PMID 12829792]
   part of: G protein-coupled receptor signaling pathway [PMID 12829792]

3. gene expression
   output: Agt

4. aspartic-type endopeptidase activity, enabled by Ren1 [direct assay: PMID 6337154]
   water + Agt => angiotensin I dizwitterion
   occurs in: extracellular region [PMID 10318840]
   part of: angiotensin maturation [PMID 6337154]

5. metallopeptidase activity, enabled by Ace [direct assay: PMID 18158355, PMID 20357030]
   angiotensin I dizwitterion => angiotensin II
   occurs in: extracellular region [PMID 18158355]
   part of: angiotensin maturation [PMID 18158355]

6. metallocarboxypeptidase activity, enabled by Ace2 [direct assay: PMID 18263657, PMID 20357030]
   angiotensin II => Agt
   part of: angiotensin maturation [PMID 18263657, PMID 20357030]